SKBR3 Breast Cell Line Long-term ErbB Network (SBML model, repository KevinJChen/cellcollective)

Publication: PMID 24970389

Background Despite promising progress in targeted breast cancer therapy, drug resistance remains challenging. The monoclonal antibody drugs trastuzumab and pertuzumab as well as the small molecule inhibitor erlotinib were designed to prevent ErbB-2 and ErbB-1 receptor induced deregulated protein signalling, contributing to tumour progression. The oncogenic potential of ErbB receptors unfolds in case of overexpression or mutations. Dimerisation with other receptors allows to bypass pathway blockades. Our intention is to reconstruct the ErbB network to reveal resistance mechanisms. We used longitudinal proteomic data of ErbB receptors and downstream targets in the ErbB-2 amplified breast cancer cell lines BT474, SKBR3 and HCC1954 treated with erlotinib, trastuzumab or pertuzumab, alone or combined, up to 60 minutes and 30 hours, respectively. In a Boolean modelling approach, signalling networks were reconstructed based on these data in a cell line and time course specific manner, including prior literature knowledge. Finally, we simulated network response to inhibitor combinations to detect signalling nodes reflecting growth inhibition. Results The networks pointed to cell line specific activation patterns of the MAPK and PI3K pathway. In BT474, the PI3K signal route was favoured, while in SKBR3, novel edges highlighted MAPK signalling. In HCC1954, the inferred edges stimulated both pathways. For example, we uncovered feedback loops amplifying PI3K signalling, in line with the known trastuzumab resistance of this cell line. In the perturbation simulations on the short-term networks, we analysed ERK1/2, AKT and p70S6K. The results indicated a pathway specific drug response, driven by the type of growth factor stimulus. HCC1954 revealed an edgetic type of PIK3CA-mutation, contributing to trastuzumab inefficacy. Drug impact on the AKT and ERK1/2 signalling axes is mirrored by effects on RB and RPS6, relating to phenotypic events like cell growth or proliferation. Therefore, we additionally analysed RB and RPS6 in the long-term networks. Conclusions We derived protein interaction models for three breast cancer cell lines. Changes compared to the common reference network hint towards individual characteristics and potential drug resistance mechanisms. Simulation of perturbations were consistent with the experimental data, confirming our combined reverse and forward engineering approach as valuable for drug discovery and personalised medicine.

Compartments: extracellular; cytosol

Species
- pertuzumab [extracellular]: symbol S_12; fixed. Drug pertuzumab
- erlotinib [extracellular]: symbol S_15; fixed. Drug erlotinib
- trastuzumab [extracellular]: symbol S_18; fixed. Drug trastuzumab
- stimulus [extracellular]: symbol S_23; fixed. Stimulatory node for the models from the paper [1].
- TSC2 [cytosol]: symbol S_1; initial 0; levels 0-1
- AKT [cytosol]: symbol S_2; initial 0; levels 0-1. v-akt murine thymoma viral oncogene homolog 1 [Homo sap
- p70S6K [cytosol]: symbol S_3; initial 0; levels 0-1. Ribosomal protein S6 kinase, 70kDa, polypeptide 1 UniProt ID: P23443
- BAX [cytosol]: symbol S_4; initial 0; levels 0-1. BAX represents BAX (or BAK) activation by insertion into the outer membrane of mitochondria and oligomerization [1]. BCL2-associated X protein [
- ERBB2 [cytosol]: symbol S_5; initial 0; levels 0-1. v-erb-b2 erythroblastic leukemia viral oncogene homolog 2, neuro/glioblastoma derived oncogene homolog (avian)
- RB [cytosol]: symbol S_6; initial 0; levels 0-1. Retinoblastoma 1 UniProt ID: P06400 Gene Name: RB1 Gene ID: 5925
- p53 [cytosol]: symbol S_7; initial 0; levels 0-1. TP53 = tumor protein p53 UniProt ID: P04637 Gene Name: TP53 Gene ID: 7157
- p38 [cytosol]: symbol S_8; initial 0; levels 0-1. MAPK11 = mitogen-activated protein kinase 11 UniProt ID: Q15759 Gene Name: MAPK11
- FoxO1_3a [cytosol]: symbol S_9; initial 0; levels 0-1. FoxO1 mutant 3a UniProt ID: Q12778 Gene Name: FoxO1 Gene ID: 2308
- PRAS [cytosol]: symbol S_10; initial 0; levels 0-1. Proline-rich AKT1 substrate 1 UniProt ID: Q96B36
- PTEN [cytosol]: symbol S_11; initial 0; levels 0-1. PTEN = phosphatase and tensin homolog UniProt ID: P60484 Gene Name: PTEN Gene ID: 5
- ERBB1 [cytosol]: symbol S_13; initial 0; levels 0-1. Epidermal growth factor receptor
- ERBB3 [cytosol]: symbol S_14; initial 0; levels 0-1. v-erb-b2 erythroblastic leukemia viral oncogene homolog 3 (avian) Receptor tyrosine-protein kinase erbB-3
- cJUN [cytosol]: symbol S_16; initial 0; levels 0-1. v-jun sarcoma virus 17 oncogene homolog UniProt ID: P05412 Gene Name: JUN Gene ID: 3725
- RPS6 [cytosol]: symbol S_17; initial 0; levels 0-1. 40S ribosomal protein S6 UniProt ID: P62753 Gene Name: RPS6 Gene ID: 6194
- ERK1_2 [cytosol]: symbol S_19; initial 0; levels 0-1. Mitogen-activated protein kinase 3 (ERK1) UniProt ID: P27361 Gene Name: MAPK1 Gene ID: 55
- Nfkb [cytosol]: symbol S_20; initial 0; levels 0-1. nuclear factor of kappa light polypeptide gene enhancer in B-cells 1 & RELA
- GSKa_b [cytosol]: symbol S_21; initial 0; levels 0-1
- CyclinD1 [cytosol]: symbol S_22; initial 0; levels 0-1
- CyclinB1 [cytosol]: symbol S_24; initial 0; levels 0-1. G2/mitotic-specific cyclin-B1 UniProt ID: P14635
- cRAF [cytosol]: symbol S_25; initial 0; levels 0-1. RAF proto-oncogene serine/threonine-protein kinase aka proto-oncogene c-RAF UniProt ID: P04049

Logical rules
- TSC2 [cytosol]: level 1 if S_1 = 1 and not (S_21 = 1 or S_2 = 1 or S_19 = 1) or S_5 = 1 and not (S_21 = 1 or S_2 = 1 or S_19 = 1); otherwise 0
   inputs: TSC2 [cytosol] (activates), GSKa_b [cytosol] (inhibits), ERK1_2 [cytosol] (inhibits), ERBB2 [cytosol] (activates), AKT [cytosol] (inhibits)
   TSC2 positively regulates itself [1]. ErbB-2 activates TSC2 [1]. GSK3a_b inhibits TSC2 [1, 2]. AKT inhibits TSC2 [1, 2, 3]. ERK1_2 inhibits TSC2 [1, 4].
- AKT [cytosol]: level 1 if S_13 = 1 and not (S_11 = 1 or S_24 = 1) or S_14 = 1 and not (S_11 = 1 or S_24 = 1) or S_5 = 1 and not (S_11 = 1 or S_24 = 1) or S_23 = 1 and not (S_11 = 1 or S_24 = 1) or S_2 = 1 and not (S_11 = 1 or S_24 = 1); otherwise 0
   inputs: CyclinB1 [cytosol] (inhibits), PTEN [cytosol] (inhibits), ERBB3 [cytosol] (activates), ERBB1 [cytosol] (activates), ERBB2 [cytosol] (activates), stimulus [extracellular] (activates), AKT [cytosol] (activates)
   AKT self-activates itself [1]. Stimulus activates AKT [1]. ERBB dimers (1, 2, and 3) predominantly activate key regulators, AKT or ERK1_2 [1, 2, 3, 4, 5, 6, 7, 8, 9]. CyclinB1 inhibits AKT [1].
- p70S6K [cytosol]: level 1 if S_19 = 1 and not (S_10 = 1 or S_1 = 1) or S_5 = 1 and not (S_10 = 1 or S_1 = 1) or S_3 = 1 and not (S_10 = 1 or S_1 = 1); otherwise 0
   inputs: TSC2 [cytosol] (inhibits), p70S6K [cytosol] (activates), PRAS [cytosol] (inhibits), ERK1_2 [cytosol] (activates), ERBB2 [cytosol] (activates)
   p70s6k regulates itself [1]. ErbB2 activates p70S6K [1]. ERK1_2 positively regulates p70s6k [1, 2]. PRAS inhibits p70s6k [1, 3, 4]. TSC2 inhibits p70s6k [1, 5].
- BAX [cytosol]: level 1 if S_4 = 1 or S_13 = 1; otherwise 0
   inputs: ERBB1 [cytosol] (activates), BAX [cytosol] (activates)
   BAX activates itself [1]. ErbB1 activates BAX [1]
- ERBB2 [cytosol]: level 1 if S_5 = 1 and not (S_15 = 1 or S_18 = 1 or S_12 = 1) or S_23 = 1 and not (S_15 = 1 or S_18 = 1 or S_12 = 1) or S_4 = 1 and not (S_15 = 1 or S_18 = 1 or S_12 = 1); otherwise 0
   inputs: erlotinib [extracellular] (inhibits), pertuzumab [extracellular] (inhibits), trastuzumab [extracellular] (inhibits), stimulus [extracellular] (activates), ERBB2 [cytosol] (activates), BAX [cytosol] (activates)
   ERBB2 positively regulates itself [1]. BAX activates ERBB2 [1]. Stimulus positively regulates ERBB2 [1]. Erlotinib inhibits ERBB2 [1, 2, 3]. Pertuzumab inhibits ERBB2 [1, 4]. Trastuzumab inhibits ERBB2 [1, 4].
- RB [cytosol]: level 1 if S_6 = 1 and not (S_1 = 1 or S_22 = 1 or S_7 = 1) or S_5 = 1 and not (S_1 = 1 or S_22 = 1 or S_7 = 1); otherwise 0
   inputs: TSC2 [cytosol] (inhibits), p53 [cytosol] (inhibits), CyclinD1 [cytosol] (inhibits), RB [cytosol] (activates), ERBB2 [cytosol] (activates)
   RB activates itself [1]. ERBB2 activates RB [1]. p53 inhibits RB [1]. TSC inhibits RB [1]. CyclinD1 inhibits Rb [1, 2]. TSC inhibits RB [1].
- p53 [cytosol]: level 1 if S_6 = 1 or S_11 = 1 or S_7 = 1 or S_24 = 1; otherwise 0
   inputs: CyclinB1 [cytosol] (activates), PTEN [cytosol] (activates), p53 [cytosol] (activates), RB [cytosol] (activates)
   p53 activates itself [1]. Cyclin B1 positively regulates p53 [1, 2]. PTEN a
- p38 [cytosol]: level 1 if S_2 = 1 or S_8 = 1; otherwise 0
   inputs: p38 [cytosol] (activates), AKT [cytosol] (activates)
   p38 positively regulates itself [1]. AKT positively regulates p38 [1, 2].
- FoxO1_3a [cytosol]: level 1 if S_9 = 1 and not (S_2 = 1); otherwise 0
   inputs: FoxO1_3a [cytosol] (activates), AKT [cytosol] (inhibits)
   FoxO1_3a self-regulates [1]. AKT inhibits FoxO1_3a [1, 2, 3].
- PRAS [cytosol]: level 1 if S_10 = 1 and not (S_2 = 1) or S_14 = 1 and not (S_2 = 1); otherwise 0
   inputs: ERBB3 [cytosol] (activates), PRAS [cytosol] (activates), AKT [cytosol] (inhibits)
   PRAS positively regulates itself [1]. ErbB-3 activates PRAS [1]. AKT inhibits PRAS [1, 2].
- PTEN [cytosol]: level 1 if S_3 = 1 and not (S_21 = 1) or S_11 = 1 and not (S_21 = 1); otherwise 0
   inputs: PTEN [cytosol] (activates), p70S6K [cytosol] (activates), GSKa_b [cytosol] (inhibits)
   PTEN positively regulates itself [1]. p70S6K positively regulates PTEN [1]. GSK3a_b inhibits PTEN [1, 2].
- ERBB1 [cytosol]: level 1 if S_13 = 1 and not (S_15 = 1 or S_12 = 1) or S_23 = 1 and not (S_15 = 1 or S_12 = 1); otherwise 0
   inputs: erlotinib [extracellular] (inhibits), pertuzumab [extracellular] (inhibits), ERBB1 [cytosol] (activates), stimulus [extracellular] (activates)
   ERBB1 positively regulates itself [1]. Stimulus activates ERBB1 [1]. Erlotinib inhibits ERBB1 [1, 2]. Pertuzumab inhibits ERBB1 [1, 3, 4].
- ERBB3 [cytosol]: level 1 if S_23 = 1 and not (S_15 = 1 or S_2 = 1 or S_12 = 1) or S_14 = 1 and not (S_15 = 1 or S_2 = 1 or S_12 = 1); otherwise 0
   inputs: erlotinib [extracellular] (inhibits), ERBB3 [cytosol] (activates), pertuzumab [extracellular] (inhibits), stimulus [extracellular] (activates), AKT [cytosol] (inhibits)
   ERBB3 positively regulates itself [1]. Stimulus results in the activation of ErbB-3 [1]. The drug erlotinib inhibits ERBB3 [1, 2, 3]. The drug pertuzumab inhibits ERBB3 [1, 2, 4]. AKT inhibits ErbB3 [1].
- cJUN [cytosol]: level 1 if S_16 = 1 and not (S_21 = 1); otherwise 0
   inputs: cJUN [cytosol] (activates), GSKa_b [cytosol] (inhibits)
   cJUN activates itself [1]. GSK3a_b inhibits cJUN [1, 2].
- RPS6 [cytosol]: level 1 if S_17 = 1 or S_3 = 1; otherwise 0
   inputs: p70S6K [cytosol] (activates), RPS6 [cytosol] (activates)
   RPS6 activates itself [1]. p70s6k positively regulates RPS6 [1, 2].
- ERK1_2 [cytosol]: level 1 if S_24 = 1 or S_25 = 1 or S_19 = 1 or S_13 = 1; otherwise 0
   inputs: CyclinB1 [cytosol] (activates), ERK1_2 [cytosol] (activates), ERBB1 [cytosol] (activates), cRAF [cytosol] (activates)
   ERK1_2 self-regulates [1]. ERBB dimers predominantly activate key regulators, AKT or ERK1_2 [1].
- Nfkb [cytosol]: level 1 if S_14 = 1 or S_20 = 1 or S_17 = 1; otherwise 0
   inputs: ERBB3 [cytosol] (activates), Nfkb [cytosol] (activates), RPS6 [cytosol] (activates)
   Nfkb positively regulates itself [1]. ErbB3 positively regulates Nfkb [1]. RPS6 positively regulates Nfkb [1].
- GSKa_b [cytosol]: level 1 if S_21 = 1 or S_7 = 1; otherwise 0
   inputs: p53 [cytosol] (activates), GSKa_b [cytosol] (activates)
   GSK3a_b self-regulates [1]. p53 activates GSK3a_b [1, 2].
- CyclinD1 [cytosol]: level 1 if S_11 = 1 and not (S_21 = 1) or S_19 = 1 and not (S_21 = 1) or S_2 = 1 and not (S_21 = 1) or S_22 = 1 and not (S_21 = 1) or S_16 = 1 and not (S_21 = 1); otherwise 0
   inputs: PTEN [cytosol] (activates), CyclinD1 [cytosol] (activates), cJUN [cytosol] (activates), GSKa_b [cytosol] (inhibits), ERK1_2 [cytosol] (activates), AKT [cytosol] (activates)
   Cyclin D self-regulates [1]. PTEN activates CyclinD1 [1]. AKT activates CyclinD1 [1, 2, 3]. GSK3a_b activates CyclinD1 [1, 3]. ERK1_2 positively regulates CyclinD1 [1, 4]. CyclinD1 is positively regulated by cJUN [1, 5].
- CyclinB1 [cytosol]: level 1 if S_24 = 1 and not (S_7 = 1) or S_3 = 1 and not (S_7 = 1); otherwise 0
   inputs: CyclinB1 [cytosol] (activates), p53 [cytosol] (inhibits), p70S6K [cytosol] (activates)
   Cyclin B1 self-activates [1]. p70S6K positively regulates CyclinB1 [1]. p53 inhibits CyclinB1 [1, 2].
- cRAF [cytosol]: level 1 if S_17 = 1 and not (S_7 = 1 or S_19 = 1) or S_13 = 1 and not (S_7 = 1 or S_19 = 1) or S_25 = 1 and not (S_7 = 1 or S_19 = 1) or S_5 = 1 and not (S_7 = 1 or S_19 = 1); otherwise 0
   inputs: p53 [cytosol] (inhibits), ERK1_2 [cytosol] (inhibits), ERBB1 [cytosol] (activates), cRAF [cytosol] (activates), RPS6 [cytosol] (activates), ERBB2 [cytosol] (activates)
   cRAF activates itself [1]. RPS6 positively regulates cRAF [1].